Mmp1b (MGI:MGI:1933847)
GO-CAM causal activity model. Organism: Mus musculus.

Annotated activities:
- Mmp1b has peptidase activity [direct assay: PMID 11113146]